Caption: GPR88 signaling pathway. GPR88 couples to Gi/o proteins to inhibit adenylyl cyclase (AC) and reduce cAMP signaling and is likely an inhibitory receptor in the central nervous system.
Paper: Orphan Receptor GPR88 as an Emerging Neurotherapeutic Target. Na Ye, et al. ACS Chem Neurosci. 2019 Jan 16;10(1):190-200. PMC6548324, F2
Pathway figure: GPR88 signaling pathway
